Compound: Sophoramine
KEGG compound C10782

Properties:
  Formula: C15H20N2O
  Exact mass: 244.1576
  Mol weight: 244.33

Classification:
  Phytochemical compounds > Alkaloids > Alkaloids derived from lysine > Quinolizidine alkaloids

Cross-references:
  CAS: 6882-66-2
  PubChem: 12965
  KNApSAcK: C00002235
  NIKKAJI: J15.613B
